NikR regulon
Escherichia coli str. K-12 substr. MG1655, RegPrecise 3

Biological process: Nickel homeostasis
Effector: Nickel ion, (Ni2+)
Regulator family: NikR
Regulator locus tag: b3481
Regulog: NikR - Enterobacteriales
Regulator type: Transcription factor
Regulation mode: repressor
Size: 6 genes in 1 operons
Method: comparative genomics reconstruction; positions are relative to the first gene's start codon

Regulated operons:
- nikA-nikB-nikC-nikD-nikE-nikR. Site: GTATGACGAATACTTAAAATCGTCATAC at -65 (score 8). Genes: nikA (b3476): nickel ABC transporter, periplasmic nickel-binding protein; nikB (b3477): nickel transporter permease NikB; nikC (b3478): nickel transporter permease NikC; nikD (b3479): nickel transporter ATP-binding protein NikD; nikE (b3480): nickel transporter ATP-binding protein NikE; nikR (b3481): nickel responsive regulator.
